Curated chemical-gene interactions, Comparative Toxicogenomics Database (part 9 of 21)
Organism: Mus musculus

- sulforaphane inhibits the reaction [the compound results in increased expression of FASN mRNA] (PMID 36670177)
- [Tetrachlorodibenzodioxin co-treated with 2,4,5,2',4',5'-hexachlorobiphenyl co-treated with Diethylhexyl Phthalate co-treated with the compound] results in decreased expression of FASN mRNA (PMID 28433925)
- [the compound co-treated with LIF protein] results in decreased expression of FAT1 mRNA (PMID 30951980)
- [the compound co-treated with Tretinoin] results in decreased expression of FBLN5 mRNA (PMID 30951980)
- [the compound co-treated with Tretinoin] results in decreased expression of FBN1 mRNA (PMID 30951980)
- [the compound co-treated with Tretinoin] results in decreased expression of FBN2 mRNA (PMID 30951980)
- [Tetrachlorodibenzodioxin co-treated with 2,4,5,2',4',5'-hexachlorobiphenyl co-treated with Diethylhexyl Phthalate co-treated with the compound] results in decreased expression of FDFT1 mRNA (PMID 28433925)
- [Tetrachlorodibenzodioxin co-treated with 2,4,5,2',4',5'-hexachlorobiphenyl co-treated with Diethylhexyl Phthalate co-treated with the compound] results in decreased expression of FDPS mRNA (PMID 28433925)
- Melatonin promotes the reaction [the compound results in increased expression of FEN1 mRNA] (PMID 36633214)
- [Dextran Sulfate co-treated with the compound] results in decreased expression of FERMT3 protein (PMID 35999755)
- Fulvestrant inhibits the reaction [the compound results in increased expression of FGF18 mRNA] (PMID 30892605)
- Fulvestrant inhibits the reaction [the compound results in increased expression of FGF9 mRNA] (PMID 30892605)
- [Tetrachlorodibenzodioxin co-treated with 2,4,5,2',4',5'-hexachlorobiphenyl co-treated with Diethylhexyl Phthalate co-treated with the compound] results in decreased expression of FGFR4 mRNA (PMID 28433925)
- [Dextran Sulfate co-treated with the compound] results in decreased expression of FHL1 protein (PMID 35999755)
- [the compound co-treated with Tretinoin] results in increased expression of FIRRE mRNA (PMID 30951980)
- [Tetrachlorodibenzodioxin co-treated with 2,4,5,2',4',5'-hexachlorobiphenyl co-treated with Diethylhexyl Phthalate co-treated with the compound] results in increased expression of FITM2 mRNA (PMID 28433925)
- [the compound co-treated with Tretinoin] results in decreased expression of FKBP10 mRNA (PMID 30951980)
- Streptozocin promotes the reaction [the compound results in decreased expression of FKBP1B mRNA] (PMID 29935216)
- [the compound co-treated with Bucladesine] results in increased methylation of FKBP5 intron (PMID 26427651)
- the compound promotes the reaction [[Fulvestrant co-treated with Bucladesine] results in increased methylation of FKBP5 intron] (PMID 26427651)
- [Bucladesine co-treated with the compound] results in decreased expression of FKBP5 mRNA (PMID 26427651)
- [Bucladesine co-treated with the compound] results in decreased expression of FKBP5 protein (PMID 26427651)
- Dexamethasone inhibits the reaction [[Bucladesine co-treated with the compound] results in decreased expression of FKBP5 mRNA] (PMID 26427651)
- [diethyl phthalate co-treated with Dibutyl Phthalate co-treated with butylbenzyl phthalate co-treated with diisodecyl phthalate co-treated with bis(2-propylheptyl)phthalate co-treated with the compound co-treated with 3,5,6-trichloro-2-pyridinol co-treated with 3-phenoxybenzoic acid co-treated with Dichlorodiphenyl Dichloroethylene] results in increased expression of FKBP5 mRNA (PMID 32518293)
- [Dextran Sulfate co-treated with the compound] results in decreased expression of FLNA protein (PMID 35999755)
- [the compound co-treated with Tretinoin] results in decreased expression of FLT1 mRNA (PMID 30951980)
- [Tetrachlorodibenzodioxin co-treated with 2,4,5,2',4',5'-hexachlorobiphenyl co-treated with Diethylhexyl Phthalate co-treated with the compound] results in increased expression of FMO2 mRNA (PMID 28433925)
- [the compound co-treated with retinol acetate] results in decreased expression of FMO3 mRNA (PMID 28123100)
- [LRAT gene mutant form affects the susceptibility to the compound] which results in decreased expression of FMO3 mRNA (PMID 28123100)
- [Tetrachlorodibenzodioxin co-treated with 2,4,5,2',4',5'-hexachlorobiphenyl co-treated with Diethylhexyl Phthalate co-treated with the compound] results in increased expression of FMO3 mRNA (PMID 28433925)
- [Tetrachlorodibenzodioxin co-treated with 2,4,5,2',4',5'-hexachlorobiphenyl co-treated with Diethylhexyl Phthalate co-treated with the compound] results in increased expression of FMO5 mRNA (PMID 28433925)
- [the compound co-treated with Tretinoin] results in decreased expression of FN1 mRNA (PMID 30951980)
- [the compound co-treated with Tretinoin] results in decreased expression of FNDC10 mRNA (PMID 30951980)
- 2-(2-amino-3-methoxyphenyl)-4H-1-benzopyran-4-one inhibits the reaction [the compound promotes the reaction [FOS protein binds to GPER1 promoter]] (PMID 23274518)
- 2-(2-amino-3-methoxyphenyl)-4H-1-benzopyran-4-one inhibits the reaction [the compound results in increased expression of FOS mRNA] (PMID 21813366)
- 2-(2-amino-3-methoxyphenyl)-4H-1-benzopyran-4-one inhibits the reaction [[Fulvestrant co-treated with the compound] results in increased expression of FOS mRNA] (PMID 28446726)
- AG 1879 inhibits the reaction [the compound promotes the reaction [FOS protein binds to GPER1 promoter]] (PMID 23274518)
- the compound inhibits the reaction [Potassium results in increased expression of FOS mRNA] (PMID 15527870)
- the compound promotes the reaction [FOS protein binds to GPER1 promoter] (PMID 23274518)
- FOS protein affects the reaction [the compound results in increased expression of GPER1 mRNA] (PMID 23274518)
- FOS protein affects the reaction [the compound results in increased expression of GPER1 protein] (PMID 23274518)
- FOS protein affects the reaction [the compound results in increased phosphorylation of MAPK1 protein] (PMID 23274518)
- FOS protein affects the reaction [the compound results in increased phosphorylation of MAPK3 protein] (PMID 23274518)
- [Fulvestrant co-treated with the compound] results in increased expression of FOS mRNA (PMID 28446726)
- Fulvestrant inhibits the reaction [the compound results in increased expression of FOS mRNA] (PMID 21813366)
- GPER1 affects the reaction [the compound results in increased expression of FOS mRNA] (PMID 21813366)
- GPER1 protein affects the reaction [[Fulvestrant co-treated with the compound] results in increased expression of FOS mRNA] (PMID 28446726)
- KT 5823 inhibits the reaction [the compound promotes the reaction [FOS protein binds to GPER1 promoter]] (PMID 23274518)
- Pertussis Toxin inhibits the reaction [the compound promotes the reaction [FOS protein binds to GPER1 promoter]] (PMID 23274518)
- RTKI cpd inhibits the reaction [the compound promotes the reaction [FOS protein binds to GPER1 promoter]] (PMID 23274518)
- RTKI cpd inhibits the reaction [the compound results in increased expression of FOS mRNA] (PMID 21813366)
- RTKI cpd inhibits the reaction [[Fulvestrant co-treated with the compound] results in increased expression of FOS mRNA] (PMID 28446726)
- [the compound co-treated with Tretinoin] results in decreased expression of FOSL2 mRNA (PMID 30951980)
- the compound inhibits the reaction [1-(4-(6-bromobenzo(1,3)dioxol-5-yl)-3a,4,5,9b-tetrahydro-3H-cyclopenta(c)quinolin-8-yl)ethanone inhibits the reaction [Ovalbumin results in decreased expression of FOXP3 mRNA]] (PMID 35533451)
- the compound promotes the reaction [Ovalbumin results in decreased expression of FOXP3 mRNA] (PMID 32964057, 35533451)
- [XRCC6 gene mutant form results in increased susceptibility to potassium bromate] affects the reaction [the compound affects the expression of FRY mRNA] (PMID 27082013)
- [the compound co-treated with Tretinoin] results in increased expression of FSBP mRNA (PMID 30951980)
- [the compound co-treated with Diethylhexyl Phthalate] results in decreased expression of FSHB mRNA (PMID 22828881)
- [the compound co-treated with Diethylhexyl Phthalate] results in decreased secretion of FSHB protein (PMID 22828881)
- Drugs, Chinese Herbal inhibits the reaction [the compound results in decreased secretion of FSHB protein] (PMID 32488702)
- KISS1 protein inhibits the reaction [the compound results in decreased expression of FSHB protein] (PMID 32407858)
- the compound inhibits the reaction [GW 4064 results in decreased expression of FSHR mRNA] (PMID 30245210)
- [the compound co-treated with Tretinoin] results in decreased expression of FST mRNA (PMID 30951980)
- [the compound co-treated with Tretinoin] results in decreased expression of FSTL1 mRNA (PMID 30951980)
- the compound results in decreased expression of and results in increased degradation of FTH1 protein (PMID 38103660)
- [the compound co-treated with LIF protein] results in increased expression of FTHL17-PS1 mRNA (PMID 30951980)
- FTO intron mutant form inhibits the reaction [the compound results in increased expression of LEP protein] (PMID 36469784)
- HDAC2 protein affects the reaction [the compound results in decreased expression of FURIN protein] (PMID 34655688)
- [the compound results in increased susceptibility to Estradiol] which results in increased expression of FZD10 mRNA (PMID 27312807)
- [potassium bromate co-treated with the compound] affects the expression of FZD2 mRNA (PMID 27082013)
- [XRCC6 gene mutant form results in increased susceptibility to potassium bromate] affects the reaction [[potassium bromate co-treated with the compound] affects the expression of FZD2 mRNA] (PMID 27082013)
- the compound inhibits the reaction [Estradiol results in increased expression of G6PC1 mRNA] (PMID 28476547)
- the compound inhibits the reaction [Estradiol results in increased expression of G6PC1 protein] (PMID 28476547)
- the compound promotes the reaction [Dietary Fats results in increased expression of G6PC1 mRNA] (PMID 33265944)
- [the compound results in increased susceptibility to Estradiol] which results in decreased expression of G6PDX mRNA (PMID 27312807)
- the compound inhibits the reaction [1-(4-(6-bromobenzo(1,3)dioxol-5-yl)-3a,4,5,9b-tetrahydro-3H-cyclopenta(c)quinolin-8-yl)ethanone inhibits the reaction [Ovalbumin results in increased expression of GATA3 mRNA]] (PMID 35533451)
- the compound promotes the reaction [Ovalbumin results in increased expression of GATA3 mRNA] (PMID 32964057, 35533451)
- Phytochemicals inhibits the reaction [the compound results in increased expression of GATA3 protein] (PMID 20553123)
- [the compound co-treated with Diethylhexyl Phthalate co-treated with diethyl phthalate co-treated with diisononyl phthalate co-treated with di-n-octyl phthalate co-treated with Dibutyl Phthalate co-treated with butylbenzyl phthalate co-treated with diisodecyl phthalate] results in decreased expression of GATA4 mRNA (PMID 37364641)
- Mifepristone inhibits the reaction [the compound results in decreased expression of GATA4 mRNA] (PMID 31566189)
- 2-(1,3-benzodioxol-5-yl)-N-(5-methyl-4-(1-(2-methylbenzoyl)-2,3-dihydroindol-5-yl)-1,3-thiazol-2-yl)acetamide inhibits the reaction [procyanidin inhibits the reaction [the compound results in decreased expression of GCLC mRNA]] (PMID 39117098)
- [the compound co-treated with Diethylhexyl Phthalate co-treated with diethyl phthalate co-treated with diisononyl phthalate co-treated with di-n-octyl phthalate co-treated with Dibutyl Phthalate co-treated with butylbenzyl phthalate co-treated with diisodecyl phthalate] results in decreased expression of GCLC mRNA (PMID 37364641)
- procyanidin inhibits the reaction [the compound results in decreased expression of GCLC mRNA] (PMID 39117098)
- 2-(1,3-benzodioxol-5-yl)-N-(5-methyl-4-(1-(2-methylbenzoyl)-2,3-dihydroindol-5-yl)-1,3-thiazol-2-yl)acetamide inhibits the reaction [procyanidin inhibits the reaction [the compound results in decreased expression of GCLM mRNA]] (PMID 39117098)
- procyanidin inhibits the reaction [the compound results in decreased expression of GCLM mRNA] (PMID 39117098)
- [the compound co-treated with Tretinoin] results in decreased expression of GCNT2 mRNA (PMID 30951980)
- [the compound co-treated with Tretinoin] results in increased expression of GDF1 mRNA (PMID 30951980)
- [the compound results in increased susceptibility to Estradiol] which results in increased expression of GDF10 mRNA (PMID 27312807)
- [Dextran Sulfate co-treated with the compound] results in decreased expression of GDI1 protein (PMID 35999755)
- the compound promotes the reaction [Dietary Fats results in increased expression of GFAP mRNA] (PMID 33254826)
- the compound promotes the reaction [Dietary Fats results in increased expression of GFAP protein] (PMID 33254826)
- Tamoxifen inhibits the reaction [the compound results in increased expression of GFAP protein] (PMID 16860915)
- TLR4 protein affects the reaction [the compound promotes the reaction [Dietary Fats results in increased expression of GFAP mRNA]] (PMID 33254826)
- [the compound co-treated with Stigmasterol] results in decreased expression of GFRA1 mRNA (PMID 30245210)
- the compound inhibits the reaction [GW 4064 results in decreased expression of GFRA1 mRNA] (PMID 30245210)
- NR1H4 gene mutant form inhibits the reaction [[the compound co-treated with Stigmasterol] results in decreased expression of GFRA1 mRNA] (PMID 30245210)
- [Tetrachlorodibenzodioxin co-treated with 2,4,5,2',4',5'-hexachlorobiphenyl co-treated with Diethylhexyl Phthalate co-treated with the compound] results in decreased expression of GGCT mRNA (PMID 28433925)
- LHB protein affects the reaction [the compound results in decreased expression of GGN mRNA] (PMID 17706920)
- [the compound co-treated with Diethylhexyl Phthalate co-treated with Dibutyl Phthalate co-treated with butylbenzyl phthalate co-treated with diethyl phthalate co-treated with di-n-octyl phthalate co-treated with diisodecyl phthalate co-treated with diisononyl phthalate] results in increased expression of GGT1 protein (PMID 35739755)
- [the compound co-treated with Tretinoin] results in decreased expression of GGTA1 mRNA (PMID 30951980)
- [the compound co-treated with Tretinoin] results in increased expression of GJB2 mRNA (PMID 30951980)
- [the compound co-treated with Diethylhexyl Phthalate co-treated with Dibutyl Phthalate co-treated with butylbenzyl phthalate co-treated with diethyl phthalate co-treated with di-n-octyl phthalate co-treated with diisodecyl phthalate co-treated with diisononyl phthalate] results in increased expression of GK mRNA (PMID 35739755)
- [the compound co-treated with Tretinoin] results in decreased expression of GKN2 mRNA (PMID 30951980)
- [the compound co-treated with Diethylhexyl Phthalate co-treated with diethyl phthalate co-treated with diisononyl phthalate co-treated with di-n-octyl phthalate co-treated with Dibutyl Phthalate co-treated with butylbenzyl phthalate co-treated with diisodecyl phthalate] results in decreased expression of GLS2 mRNA (PMID 37364641)
- [the compound results in increased methylation of GNAS intron] which results in increased abundance of 5-hydroxymethylcytosine (PMID 30044229)
- [the compound co-treated with Diethylhexyl Phthalate] results in decreased expression of GNRH1 mRNA (PMID 22828881)
- GNRH1 protein inhibits the reaction [the compound results in increased expression of IL6 mRNA] (PMID 30149043)
- GNRH1 protein inhibits the reaction [the compound results in increased expression of POMC mRNA] (PMID 30149043)
- KISS1R protein promotes the reaction [the compound results in increased expression of GNRH1 mRNA] (PMID 24532816)
- [the compound co-treated with Diethylhexyl Phthalate co-treated with Dibutyl Phthalate co-treated with butylbenzyl phthalate co-treated with diethyl phthalate co-treated with di-n-octyl phthalate co-treated with diisodecyl phthalate co-treated with diisononyl phthalate] results in increased expression of GOT1 protein (PMID 35739755)
- [Dietary Sucrose co-treated with Dietary Fats co-treated with the compound co-treated with Diethylhexyl Phthalate co-treated with Tetrachlorodibenzodioxin co-treated with 2,4,5,2',4',5'-hexachlorobiphenyl] results in increased expression of GOT2 mRNA (PMID 30722647)
- [Dextran Sulfate co-treated with the compound] results in decreased expression of GP6 protein (PMID 35999755)
- [Tetrachlorodibenzodioxin co-treated with 2,4,5,2',4',5'-hexachlorobiphenyl co-treated with Diethylhexyl Phthalate co-treated with the compound] results in decreased expression of GPAT2 mRNA (PMID 28433925)
- [Vancomycin co-treated with Metronidazole co-treated with Ampicillin co-treated with Neomycin] inhibits the reaction [the compound results in decreased expression of GPBAR1 protein] (PMID 37211107)
- [the compound co-treated with Tretinoin] results in decreased expression of GPC4 mRNA (PMID 30951980)
- [Dietary Fats co-treated with the compound] results in decreased expression of GPCPD1 mRNA (PMID 36632902)
- 2-(2-amino-3-methoxyphenyl)-4H-1-benzopyran-4-one inhibits the reaction [the compound results in increased expression of GPER1 mRNA] (PMID 23274518)
- 2-(2-amino-3-methoxyphenyl)-4H-1-benzopyran-4-one inhibits the reaction [the compound results in increased expression of GPER1 protein] (PMID 23274518)
- AG 1879 inhibits the reaction [the compound results in increased expression of GPER1 mRNA] (PMID 23274518)
- AG 1879 inhibits the reaction [the compound results in increased expression of GPER1 protein] (PMID 23274518)
- [the compound co-treated with Diethylhexyl Phthalate co-treated with Dibutyl Phthalate co-treated with butylbenzyl phthalate co-treated with diethyl phthalate co-treated with di-n-octyl phthalate co-treated with diisodecyl phthalate co-treated with diisononyl phthalate] results in increased expression of GPER1 protein (PMID 35739755)
- [the compound co-treated with Diethylhexyl Phthalate co-treated with diethyl phthalate co-treated with diisononyl phthalate co-treated with di-n-octyl phthalate co-treated with Dibutyl Phthalate co-treated with butylbenzyl phthalate co-treated with diisodecyl phthalate] results in increased expression of GPER1 mRNA (PMID 37364641)
- [Dietary Sucrose co-treated with Dietary Fats co-treated with the compound co-treated with Diethylhexyl Phthalate co-treated with Tetrachlorodibenzodioxin co-treated with 2,4,5,2',4',5'-hexachlorobiphenyl] affects the expression of GPER1 mRNA (PMID 30722647)
- Fulvestrant inhibits the reaction [the compound results in increased expression of GPER1 mRNA] (PMID 37084542)
- GPER1 protein affects the reaction [the compound results in decreased expression of MIR338 mRNA] (PMID 28774890)
- GPER1 protein affects the reaction [the compound results in increased expression of PDX1 mRNA] (PMID 28774890)
- GPER1 protein affects the reaction [the compound results in increased phosphorylation of MAPK1 protein] (PMID 28446726)
- GPER1 protein affects the reaction [the compound results in increased phosphorylation of MAPK3 protein] (PMID 28446726)
- KT 5823 inhibits the reaction [the compound results in increased expression of GPER1 mRNA] (PMID 23274518)
- KT 5823 inhibits the reaction [the compound results in increased expression of GPER1 protein] (PMID 23274518)
- Pertussis Toxin inhibits the reaction [the compound results in increased expression of GPER1 mRNA] (PMID 23274518)
- Pertussis Toxin inhibits the reaction [the compound results in increased expression of GPER1 protein] (PMID 23274518)
- RTKI cpd inhibits the reaction [the compound results in increased expression of GPER1 mRNA] (PMID 23274518)
- RTKI cpd inhibits the reaction [the compound results in increased expression of GPER1 protein] (PMID 23274518)
- [Tetrachlorodibenzodioxin co-treated with 2,4,5,2',4',5'-hexachlorobiphenyl co-treated with Diethylhexyl Phthalate co-treated with the compound co-treated with Dietary Sucrose co-treated with Dietary Fats] results in increased expression of GPER1 mRNA (PMID 32784060)
- [the compound co-treated with Diethylhexyl Phthalate co-treated with diethyl phthalate co-treated with diisononyl phthalate co-treated with di-n-octyl phthalate co-treated with Dibutyl Phthalate co-treated with butylbenzyl phthalate co-treated with diisodecyl phthalate] results in decreased expression of GPI1 mRNA (PMID 37364641)
- [Tetrachlorodibenzodioxin co-treated with 2,4,5,2',4',5'-hexachlorobiphenyl co-treated with Diethylhexyl Phthalate co-treated with the compound] results in decreased expression of GPIHBP1 mRNA (PMID 28433925)
- 4-(4-fluorophenyl)-2-(4-hydroxyphenyl)-5-(4-pyridyl)imidazole inhibits the reaction [the compound results in decreased expression of GPR173 mRNA] (PMID 30716364)
- [the compound co-treated with Cesium-137] results in increased activity of GPT protein (PMID 29477810)
- [the compound co-treated with Diethylhexyl Phthalate co-treated with Dibutyl Phthalate co-treated with butylbenzyl phthalate co-treated with diethyl phthalate co-treated with di-n-octyl phthalate co-treated with diisodecyl phthalate co-treated with diisononyl phthalate] results in increased expression of GPT protein (PMID 35739755)
- the compound promotes the reaction [Dietary Fats results in increased expression of GPT protein] (PMID 33265944)
- Curcumin inhibits the reaction [the compound results in increased activity of GPT protein] (PMID 37701206)
- 2-(1,3-benzodioxol-5-yl)-N-(5-methyl-4-(1-(2-methylbenzoyl)-2,3-dihydroindol-5-yl)-1,3-thiazol-2-yl)acetamide inhibits the reaction [procyanidin inhibits the reaction [the compound results in decreased expression of GPX1 mRNA]] (PMID 39117098)
- Caffeine promotes the reaction [the compound results in decreased expression of GPX1 mRNA] (PMID 31756439)
- Centella asiatica extract inhibits the reaction [the compound results in increased activity of GPX1 protein] (PMID 38042274)
- procyanidin inhibits the reaction [the compound results in decreased expression of GPX1 mRNA] (PMID 39117098)
- [Caffeine co-treated with the compound] results in decreased expression of GPX4 mRNA (PMID 31756439)
- [the compound results in increased methylation of GRB10 intron] which results in increased abundance of 5-hydroxymethylcytosine (PMID 30044229)
- [Tetrachlorodibenzodioxin co-treated with 2,4,5,2',4',5'-hexachlorobiphenyl co-treated with Diethylhexyl Phthalate co-treated with the compound] results in decreased expression of GRB14 mRNA (PMID 28433925)
- HDAC2 protein affects the reaction [the compound results in decreased expression of GRIN1 mRNA] (PMID 37372067)
- HDAC2 protein affects the reaction [the compound results in decreased expression of GRIN1 protein] (PMID 37372067)
- Ashwagandha inhibits the reaction [the compound results in decreased expression of GRIN2A protein] (PMID 31064381)
- diphenyldiselenide inhibits the reaction [the compound results in decreased expression of GRIN2A protein] (PMID 28572023)
- [diethyl phthalate co-treated with Dibutyl Phthalate co-treated with butylbenzyl phthalate co-treated with diisodecyl phthalate co-treated with bis(2-propylheptyl)phthalate co-treated with the compound co-treated with 3,5,6-trichloro-2-pyridinol co-treated with 3-phenoxybenzoic acid co-treated with Dichlorodiphenyl Dichloroethylene] results in decreased expression of GRIN2B mRNA (PMID 32518293)
- diphenyldiselenide inhibits the reaction [the compound results in decreased expression of GRIN2B protein] (PMID 28572023)
- [Ovalbumin co-treated with the compound] results in decreased expression of GRIN2B mRNA (PMID 31597243)
- [the compound co-treated with LIF protein] results in decreased expression of GRK4 mRNA (PMID 30951980)
- the compound affects the phosphorylation of and results in increased activity of GSK3B protein (PMID 32278051)
- [the compound co-treated with 1-Methyl-3-isobutylxanthine co-treated with Dexamethasone co-treated with INS protein] results in decreased expression of GSK3B mRNA (PMID 30665118)
- [the compound co-treated with 1-Methyl-3-isobutylxanthine co-treated with Dexamethasone co-treated with INS protein] results in increased phosphorylation of GSK3B protein (PMID 30665118)
- the compound inhibits the reaction [INS1 protein results in increased phosphorylation of GSK3B protein] (PMID 28483554)
- the compound results in increased activity of and results in decreased phosphorylation of GSK3B protein (PMID 37372067)
- HDAC2 protein affects the reaction [the compound results in increased activity of and results in decreased phosphorylation of GSK3B protein] (PMID 37372067)
- Ginsenosides inhibits the reaction [the compound results in decreased activity of GSR protein] (PMID 22269103)
- GSR protein affects the reaction [the compound results in increased expression of IL1B mRNA] (PMID 37510359)
- GSR protein affects the reaction [the compound results in increased expression of IL6 mRNA] (PMID 37510359)
- GSR protein results in increased susceptibility to the compound (PMID 37510359)
- Melatonin inhibits the reaction [the compound results in decreased activity of GSR protein] (PMID 21840368)
- [potassium bromate co-treated with the compound] affects the expression of GSTA5 mRNA (PMID 27082013)
- [XRCC6 gene mutant form results in increased susceptibility to potassium bromate] affects the reaction [[potassium bromate co-treated with the compound] affects the expression of GSTA5 mRNA] (PMID 27082013)
- [Tetrachlorodibenzodioxin co-treated with 2,4,5,2',4',5'-hexachlorobiphenyl co-treated with Diethylhexyl Phthalate co-treated with the compound] results in decreased expression of GSTM1 mRNA (PMID 28433925)
- [Tetrachlorodibenzodioxin co-treated with 2,4,5,2',4',5'-hexachlorobiphenyl co-treated with Diethylhexyl Phthalate co-treated with the compound] results in decreased expression of GSTM2 mRNA (PMID 28433925)
- [Tetrachlorodibenzodioxin co-treated with 2,4,5,2',4',5'-hexachlorobiphenyl co-treated with Diethylhexyl Phthalate co-treated with the compound] results in decreased expression of GSTM3 mRNA (PMID 28433925)
- [Tetrachlorodibenzodioxin co-treated with 2,4,5,2',4',5'-hexachlorobiphenyl co-treated with Diethylhexyl Phthalate co-treated with the compound] results in decreased expression of GSTM4 mRNA (PMID 28433925)
- [Tetrachlorodibenzodioxin co-treated with 2,4,5,2',4',5'-hexachlorobiphenyl co-treated with Diethylhexyl Phthalate co-treated with the compound] results in decreased expression of GSTM5 mRNA (PMID 28433925)
- [Tetrachlorodibenzodioxin co-treated with 2,4,5,2',4',5'-hexachlorobiphenyl co-treated with Diethylhexyl Phthalate co-treated with the compound] results in decreased expression of GSTM6 mRNA (PMID 28433925)
- [Tetrachlorodibenzodioxin co-treated with 2,4,5,2',4',5'-hexachlorobiphenyl co-treated with Diethylhexyl Phthalate co-treated with the compound] results in decreased expression of GSTM7 mRNA (PMID 28433925)
- [the compound co-treated with Tretinoin] results in decreased expression of GXYLT2 mRNA (PMID 30951980)
- Drugs, Chinese Herbal inhibits the reaction [the compound results in increased methylation of H19-ICR gene] (PMID 32488702)
- [the compound co-treated with LIF protein] results in increased expression of H2AC13 mRNA (PMID 30951980)
- [the compound co-treated with Tretinoin] affects the expression of H2AC13 mRNA (PMID 30951980)
- [the compound co-treated with LIF protein] results in increased expression of H2AC18 mRNA (PMID 30951980)
- [the compound co-treated with Tretinoin] affects the expression of H2AC24 mRNA (PMID 30951980)
- the compound inhibits the reaction [[XRCC6 gene mutant form results in increased susceptibility to potassium bromate] which results in increased expression of H2AX protein] (PMID 25693136)
- the compound promotes the reaction [Cholesterol results in increased phosphorylation of H2AX protein] (PMID 33239236)
- Resveratrol inhibits the reaction [the compound promotes the reaction [Cholesterol results in increased phosphorylation of H2AX protein]] (PMID 33239236)
- [the compound co-treated with Tretinoin] results in decreased expression of H2BC12 mRNA (PMID 30951980)
- [NR1H4 gene mutant form affects the susceptibility to the compound] which results in increased expression of H2-EB1 mRNA (PMID 30245210)
- [NR1H4 gene mutant form affects the susceptibility to the compound] which results in decreased expression of H2-Q1 mRNA (PMID 30245210)
- [NR1H4 gene mutant form affects the susceptibility to the compound] which results in increased expression of H2-Q10 mRNA (PMID 30245210)
- [the compound co-treated with LIF protein] results in decreased expression of H2-Q9 mRNA (PMID 30951980)
- [the compound co-treated with Tretinoin] results in decreased expression of H2-Q9 mRNA (PMID 30951980)
- [NR1H4 gene mutant form affects the susceptibility to the compound] which results in decreased expression of H2-T-PS mRNA (PMID 30245210)
- 3-(formylhydroxyamino)-2-(3-phenyl-1-propyl)butanoic acid (2,2-dimethyl-1-methylcarbamoyl-1-propyl)amide affects the reaction [RHBDF2 protein affects the reaction [the compound results in increased secretion of HBEGF protein]] (PMID 28703301)
- 3-(formylhydroxyamino)-2-(3-phenyl-1-propyl)butanoic acid (2,2-dimethyl-1-methylcarbamoyl-1-propyl)amide inhibits the reaction [the compound results in increased secretion of HBEGF protein] (PMID 28703301)
- [the compound co-treated with Tretinoin] results in decreased expression of HBEGF mRNA (PMID 30951980)
- GW280264X affects the reaction [RHBDF2 protein affects the reaction [the compound results in increased secretion of HBEGF protein]] (PMID 28703301)
- RHBDF2 protein affects the reaction [the compound results in increased secretion of HBEGF protein] (PMID 28703301)

Compound: bisphenol A (MeSH C006780)
